Organism: Homo sapiens

Regulation collected from pathway and interaction resources:
1. ATR (Serine/threonine-protein kinase ATR) acts on [this gene product] [SPIKE; PMID 18077418]
2. MDM2 (E3 ubiquitin-protein ligase Mdm2) inhibits [this gene product] [BioGRID, SIGNOR; PMID 18292944]
3. AR (Androgen receptor) regulates transcription of [this gene product] [HTRIdb; PMID 20610535]
4. FOXP3 (Forkhead box protein P3) regulates transcription of [this gene product] [HTRIdb; PMID 20554955]
5. Binding partners, no direction known: CDKN2A [BioGRID, DIP, HINT, HPRD, Lit-BM-17; PMID 12581788, 12154087, 17460193]; CDKN2A [BioGRID, DIP, HINT, HPRD, Lit-BM-17; PMID 12581788, 12154087, 17460193]; XRN2 [HINT, IntAct; PMID 26496610, 33961781, 34591612]

Intercellular roles and location: intracellular

Target: CDKN2AIP
Identifier: Q9NXV6
Protein name: CDKN2A-interacting protein